Complex: bZIP transcription factor complex, ATF2-JUN
Organism: Homo sapiens
Complex Portal accession: CPX-6420
Also called: JUN-ATF2 transcription factor complex
Assembly: Heterodimer

Transcription factor complex which binds to a specific DNA consensus sequence to regulate transcription. The DNA recognition sequence depends on the composition of the bZIP dimer with the complex either binding to the preferred region of one of the partners or to a novel bZIP cognate site.

Properties: Dimerization is mediated by the basic leucine-zipper (bZIP) 60-80 amino acid domain, consisting of a highly conserved DNA binding basic region and a more diversified leucine zipper dimerization region. The latter domain adopts an alpha helical structure where leucine, or leucine-like, side chains line up on the same side of the helix and interact with the alpha helix of the leucine zipper of the other family member to enable dimer formation. DNA binding specificity appears to be linked to low-affinity binding sites which guide transcription factors to their cognate target sites.

Gene Ontology: regulation of transcription by RNA polymerase II (GO:0006357); nucleus (GO:0005634); RNA polymerase II transcription regulatory region sequence-specific DNA binding (GO:0000977); DNA-binding transcription factor activity, RNA polymerase II-specific (GO:0000981); RNA polymerase II transcription regulator complex (GO:0090575)

Components:
JUN (Transcription factor Jun, UniProt P05412), 1 copy
ATF2 (Cyclic AMP-dependent transcription factor ATF-2, UniProt P15336), 1 copy

Evidence: physical interaction evidence used in manual assertion (ECO:0000353); intact:EBI-10891758
References: PMID 20102225, PMID 31799611, PMID 28186491, PMID 23661758